IRAK1
Organism: Homo sapiens

Complexes listed under this subunit:
- IRAK1 x2 [PDB; PDB:6bfn]
- IRAK1, IRAK4 [KEGG-MEDICUS]
- IRAK1-IRAK2 complex: IRAK2, IRAK1 [CORUM, Compleat; PMID 10383454]
- IRAK1-IRAK3 complex: IRAK1, IRAK3 [CORUM, Compleat; PMID 10383454]
- interleukin-1 receptor complex: IRAK1, TRIP6, TOLLIP [Compleat; PMID 15657077, 10854325]
- Myddosome core complex: IRAK2, IRAK1, MYD88 x6, IRAK4 x4 [ComplexPortal; PMID 37602973, 36865541, 30256449, 14755292, 20485341, 38961291, 38605168; PDB:3MOP, PDB:6I3N]